# EPPD complex

Organism: Bos taurus
Source: CORUM
Cell line: Bovine lens fiber cells
Purification: coimmunoprecipitation
Reference: PMID 14625392

Subunits (4):
- AHNAK (AHNAK nucleoprotein): Uncharacterized protein
- EZR (ezrin): Ezrin
- PPL (periplakin): Periplakin
- PRX (periaxin): Periaxin

Functions: plasma membrane
